Source: MetaCyc pathway diagram

Processes:
1. DMAPP <=> IPP
   catalysed by: isopentenyl diphosphate isomerase; Fni; isopentenyl-diphosphate delta-isomerase 2 [peroxisome]; isopentenyl-diphosphate delta-isomerase 1 [peroxisome] (needs or is activated by Mg2+ [peroxisome]); Idi1 [cytoplasm]; isopentenyl pyrophosphate isomerase [chromoplast]; Idi (needs or is activated by Zn2+, Mg2+) (inhibited by iodoacetamide, bromohydrin of isopentenyl pyrophosphate)
2. IPP + DMAPP <=> diphosphate + geranyl diphosphate
   catalysed by: IspA (needs or is activated by Mg2+) (inhibited by iodoacetamide); geranylpyrophosphate synthase [chloroplast]; geranyl diphosphate synthase (GPPS.LSU, GPPS.SSU); farnesyl pyrophosphate synthase; geranyl diphosphate synthase / myrcene synthase; stellata-2,6,19-triene synthase; ω,E,E-farnesyl diphosphate synthase / dimethylallyltranstransferase; IdsA (needs or is activated by Mg2+, Mn2+); geranylgeranyl diphosphate synthase; farnesyl diphosphate synthase; Erg20; geranyl diphosphate synthase; E-farnesyl diphosphate synthase; GPPS (geranyl pyrophosphate synthase, small subunit, geranyl pyrophosphate synthase, large subunit) (inhibited by zoledronate, risedronate, pamidronate, alendronate, minodronate, herbicide 14A)
3. geranyl diphosphate + IPP <=> diphosphate + (2E,6E)-farnesyl diphosphate
   catalysed by: farnesyl diphosphate synthase; geranylgeranyl diphosphate synthase; IdsA (needs or is activated by Mg2+, Mn2+); ω,E,E-farnesyl diphosphate synthase / dimethylallyltranstransferase; stellata-2,6,19-triene synthase; phomopsene synthase; Erg20; ω,E,E-farnesyl diphosphate synthase; E-farnesyl diphosphate synthase; Rv3398c; IspA (needs or is activated by Mg2+) (inhibited by iodoacetamide)

The pathway described above is: trans, trans-farnesyl diphosphate biosynthesis

Identifier: PWY-5123
